Organism: Chlorobium limicola (strain DSM 245 / NBRC 103803 / 6330)

Sub-pathway: D-glyceraldehyde 3-phosphate and beta-D-fructose 6-phosphate from D-ribose 5-phosphate and D-xylulose 5-phosphate (non-oxidative stage)
Step 2 of 3: Transaldolase, gene tal (Clim_2479), UniProt B3EII6, EC 2.2.1.2
  D-sedoheptulose 7-phosphate + D-glyceraldehyde 3-phosphate = D-erythrose 4-phosphate + beta-D-fructose 6-phosphate [RHEA:17053]
  Location: Cytoplasm
  Function: Transaldolase involved in the non-oxidative phase in the pentose phosphate pathway. Catalyzes the reversible conversion of sedoheptulose-7-phosphate and D-glyceraldehyde 3-phosphate into erythrose-4-phosphate and beta-D-fructose 6-phosphate. Transaldolase is important for the balance of metabolites in the pentose-phosphate pathway.
  Evidence for the pathway: by sequence model

Pathway: pentose phosphate pathway (carbohydrate degradation) in Chlorobium limicola (strain DSM 245 / NBRC 103803 / 6330).
